indole-3-lactic acid
Danio rerio, Comparative Toxicogenomics Database, MeSH C024139

Effects on cell and tissue processes:
- [Cadmium affects metabolic process] which results in decreased abundance of indole-3-lactic acid, in Intestines (PMID 39288879)
- [[Cadmium co-treated with [Polypropylenes results in increased abundance of Microplastics]] affects metabolic process] which results in decreased abundance of indole-3-lactic acid, in Intestines (PMID 39288879)
- [[Cadmium co-treated with [Polyvinyl Chloride results in increased abundance of Microplastics]] affects metabolic process] which results in decreased abundance of indole-3-lactic acid, in Intestines (PMID 39288879)
- [[Polyvinyl Chloride results in increased abundance of Microplastics] which affects metabolic process] which results in decreased abundance of indole-3-lactic acid, in Intestines (PMID 39288879)
